# xanthine dioxygenase
KEGG ortholog K23516
Symbol: XAN1
EC: 1.14.11.48

Functional classification
  KEGG Orthology (KO) > Not Included in Pathway or Brite > Unclassified: metabolism > Enzymes with EC numbers
  Enzymes > 1. Oxidoreductases > 1.14  Acting on paired donors, with incorporation or reduction of molecular oxygen > 1.14.11  With 2-oxoglutarate as one donor, and incorporation of one atom of oxygen into each donor > 1.14.11.48  xanthine dioxygenase

Genes in model organisms
  Schizosaccharomyces pombe (fission yeast): xan1

Cross-references
  COG: COG2175
  GO: 0097641

References
  Cultrone A et al. Convergent evolution of hydroxylation mechanisms in the fungal kingdom: molybdenum cofactor-independent hydroxylation of xanthine via alpha-ketoglutarate-dependent dioxygenases. Mol Microbiol 57:276-90 (2005) doi:10.1111/j.1365-2958.2005.04686.x
